ANPEP
Type: protein
Organism: Homo sapiens
Identifier: P15144
Protein name: Aminopeptidase N

Curated causal relations that act on it:
IRX1 (Iroquois-class homeodomain protein IRX-1) increases the expression of ANPEP by transcriptional regulation (indirect).
  Evidence (PMID 20440264; Homo sapiens): We identified a number of target genes by global microarray analysis after IRX1 transfection combined with real-time PCR and chromatin immunoprecipitation assay.  Upregulation of PTGS2, ANPEP, KDR, UGT8, INHBA, ERMAP, RALGPS1 and SPON1 was confirmed.

Tosedostat (chemical) down-regulates ANPEP by chemical inhibition.
  Evidence (Other; Homo sapiens; Selleck)